Organism: Yersinia enterocolitica serotype O:8 / biotype 1B (strain NCTC 13174 / 8081)

Sub-pathway: UDP from UMP (UMPK route)
Step 1 of 1: Uridylate kinase, gene pyrH (YE3282), UniProt A1JP80, EC 2.7.4.22
  UMP + ATP = UDP + ADP [RHEA:24400]
  Regulation: Allosterically activated by GTP. Inhibited by UTP.
  Location: Cytoplasm
  Evidence for the pathway: by sequence model

Sub-pathway: CTP from UDP
Step 2 of 2: CTP synthase, gene pyrG (YE0746), UniProt A1JJR3, EC 6.3.4.2
  UTP + L-glutamine + ATP + H2O = CTP + L-glutamate + ADP + phosphate + 2 H(+) [RHEA:26426]
  L-glutamine + H2O = L-glutamate + NH4(+) [RHEA:15889]
  UTP + NH4(+) + ATP = CTP + ADP + phosphate + 2 H(+) [RHEA:16597]
  Regulation: Allosterically activated by GTP, when glutamine is the substrate; GTP has no effect on the reaction when ammonia is the substrate. The allosteric effector GTP functions by stabilizing the protein conformation that binds the tetrahedral intermediate(s) formed during glutamine hydrolysis. Inhibited by the product CTP, via allosteric rather than competitive inhibition.
  Evidence for the pathway: by sequence model

Pathway: CTP biosynthesis via de novo pathway (pyrimidine metabolism) in Yersinia enterocolitica serotype O:8 / biotype 1B (strain NCTC 13174 / 8081).
